MNXR182929: 1-Phosphatidyl-D-myo-inositol inositolphosphohydrolase

Reaction: 1D-myo-inositol 1-phosphate (MNXM1364687) + H(+) (MNXM1) + 1,2-Diacyl-sn-glycerol (MNXM738572) = Phosphatidylinositol (MNXM730331) + H2O (WATER)
Mass and charge balanced.

The same reaction in each source database:
- ModelSEED rxn39389 (1-Phosphatidyl-D-myo-inositol inositolphosphohydrolase): H2O + Phosphatidylinositol = H+ + Inositol 1-phosphate + 1,2-Diacyl-sn-glycerol
